Reaction: neo-lambda-carratetraose (MNXM1106679) + neo-lambda-carrabiose (MNXM1106987) = neo-lambda-carrahexaose (MNXM12438) + H2O (WATER)
Mass and charge balanced.
Compounds:
- neo-lambda-carratetraose (MNXM1106679; metacycM:CPD-13451), C24H36O39S6, charge -6, SMILES O=S(=O)([O-])OC[C@H]1O[C@H](O[C@H]2[C@@H](O)[C@@H](CO)O[C@@H](O[C@@H]3[C@H](O)[C@@H](OS(=O)(=O)[O-])[C@@H](O[C@H]4[C@@H](O)[C@@H](CO)OC(O)[C@@H]4OS(=O)(=O)[O-])O[C@@H]3COS(=O)(=O)[O-])[C@@H]2OS(=O)(=O)[O-])[C@H](OS(=O)(=O)[O-])[C@@H](O)[C@H]1O
- neo-lambda-carrabiose (MNXM1106987; metacycM:CPD-13453), C12H19O20S3, charge -3, SMILES O=S(=O)([O-])OC[C@H]1O[C@H](O[C@H]2[C@@H](O)[C@@H](CO)OC(O)[C@@H]2OS(=O)(=O)[O-])[C@H](OS(=O)(=O)[O-])[C@@H](O)[C@H]1O
- neo-lambda-carrahexaose (MNXM12438; metacycM:CPD-13452), C36H53O58S9, charge -9, SMILES O=S(=O)([O-])OC[C@H]1O[C@H](O[C@H]2[C@@H](O)[C@@H](CO)O[C@@H](O[C@@H]3[C@H](O)[C@@H](OS(=O)(=O)[O-])[C@@H](O[C@H]4[C@@H](O)[C@@H](CO)O[C@@H](O[C@@H]5[C@H](O)[C@@H](OS(=O)(=O)[O-])[C@@H](O[C@H]6[C@@H](O)[C@@H](CO)OC(O)[C@@H]6OS(=O)(=O)[O-])O[C@@H]5COS(=O)(=O)[O-])[C@@H]4OS(=O)(=O)[O-])O[C@@H]3COS(=O)(=O)[O-])[C@@H]2OS(=O)(=O)[O-])[C@H](OS(=O)(=O)[O-])[C@@H](O)[C@H]1O
- H2O (WATER; mnx:WATER), H2O, charge 0, SMILES [H]O[H]

The same reaction in each source database:
- MetaCyc: neo-lambda-carrahexaose + H2O => neo-lambda-carratetraose + neo-lambda-carrabiose
- ModelSEED: H2O + neo-lambda-carrahexaose = neo-lambda-carratetraose + neo-lambda-carrabiose

Names: RXN-12428.c; RXN-12428.e; lambda-carrageenase
EC numbers: 3.2.1.162 (lambda-carrageenase)
Source identifiers: MetaCyc RXN-12428, ModelSEED rxn22896, ModelSEED rxn22897
MetaNetX MNXR191511
